UDP-N-acetyl-alpha-D-glucosamine biosynthesis in Agrobacterium fabrum (strain C58 / ATCC 33970) (Agrobacterium tumefaciens (strain C58))

Class: Nucleotide-sugar biosynthesis

Sub-pathway: N-acetyl-alpha-D-glucosamine 1-phosphate from alpha-D-glucosamine 6-phosphate (route II)
Step 2 of 2: Bifunctional protein GlmU, gene glmU (Atu1787), UniProt Q8UEH0, EC 2.7.7.23, 2.3.1.157
  alpha-D-glucosamine 1-phosphate + acetyl-CoA = N-acetyl-alpha-D-glucosamine 1-phosphate + CoA + H(+) [RHEA:13725]
  N-acetyl-alpha-D-glucosamine 1-phosphate + UTP + H(+) = UDP-N-acetyl-alpha-D-glucosamine + diphosphate [RHEA:13509]
  Cofactors: Mg(2+)
  Location: Cytoplasm
  Evidence for the pathway: by sequence model

Sub-pathway: UDP-N-acetyl-alpha-D-glucosamine from N-acetyl-alpha-D-glucosamine 1-phosphate
Step 1 of 1: Bifunctional protein GlmU, gene glmU (Atu1787), UniProt Q8UEH0, EC 2.7.7.23, 2.3.1.157
  alpha-D-glucosamine 1-phosphate + acetyl-CoA = N-acetyl-alpha-D-glucosamine 1-phosphate + CoA + H(+) [RHEA:13725]
  N-acetyl-alpha-D-glucosamine 1-phosphate + UTP + H(+) = UDP-N-acetyl-alpha-D-glucosamine + diphosphate [RHEA:13509]
  Cofactors: Mg(2+)
  Location: Cytoplasm
  Function: Catalyzes the last two sequential reactions in the de novo biosynthetic pathway for UDP-N-acetylglucosamine (UDP-GlcNAc). The C-terminal domain catalyzes the transfer of acetyl group from acetyl coenzyme A to glucosamine-1-phosphate (GlcN-1-P) to produce N-acetylglucosamine-1-phosphate (GlcNAc-1-P), which is converted into UDP-GlcNAc by the transfer of uridine 5-monophosphate (from uridine 5-triphosphate), a reaction catalyzed by the N-terminal domain.
  Evidence for the pathway: by sequence model
